Organism: Lactobacillus delbrueckii subsp. bulgaricus ATCC BAA-365
Source: RegPrecise 3
Regulator type: Transcription factor
Size: 8 genes in 5 operons
Method: comparative genomics reconstruction; positions are relative to the first gene's start codon

Regulated operons:
- spxB. Site: TTGATAGCACTTGCAA at -76 (score 4). Genes: spxB (LBUL_2034): Pyruvate oxidase (EC 1.2.3.3).
- fruR-fruB-fruA. Site: GAGAAAGCCTTTACAA at -164 (score 4). Genes: fruR (LBUL_1889): Fructose utilization transcriptional regulator FruR, DeoR family; fruB (LBUL_1888): 1-phosphofructokinase (EC 2.7.1.56); fruA (LBUL_1887): Fructose-specific PTS system, IIABC component (EC 2.7.1.69).
- pepQ. Site: GTGCAATCGCTTACAG at -89 (score 4). Genes: pepQ (LBUL_1474): Xaa-Pro dipeptidase (EC 3.4.13.9).
- ptsH-ptsI. Site: ATGAAAACATTTACAA at -108 (score 4.7). Genes: ptsH (LBUL_0512): Phosphotransferase system, HPr-related protein; ptsI (LBUL_0513): Phosphoenolpyruvate-protein kinase, PTS system component (EC 2.7.3.9).
- glpF2. Site: ATAAAAGCGCATTCAT at -132 (score 4.7). Genes: glpF2 (LBUL_0058): Glycerol uptake facilitator protein.

Regulon: CcpA regulon
Biological process: Carbon catabolism
Effector: HPr, phosphocarrier protein; Fructose-1,6-bisphosphate
Regulator family: LacI
Regulator locus tag: LBUL_1473
Regulog: CcpA - Lactobacillaceae
